BCL11A (Homo sapiens): relations recorded in Comparative Toxicogenomics Database
Gene-to-gene relations here were derived automatically, often by joining two papers through a shared chemical. They need not mean that one gene acts on the other.

BCL11A has its expression controlled by NOG [PMID 27188386].
BCL11A is affected by 17beta-estradiol [PMID 20660070]; 2-methylcholine [PMID 21179406]; 4,4'-sulfonyldiphenol [PMID 25912373]; Aflatoxin B2 alpha [PMID 30157460]; Arsenic [PMID 25304211]; CGP 52608 [PMID 28238834]; Copper [PMID 20971185]; FR900359 [PMID 37730182]; S-(1,2-dichlorovinyl)-L-cysteine [PMID 35811015]; Selenium [PMID 19244175]; Vitamin E [PMID 19244175]; acrylamide [PMID 32763439]; aflatoxin B1 [PMID 30157460]; aldehyde [PMID 25014914]; all-trans-retinoic acid [PMID 15498508, 33167477]; belinostat [PMID 26272509, 27188386]; benzo[a]pyrene [PMID 20064835, 21569818, 27901495]; bis(2-ethylhexyl) phthalate [PMID 31163220]; bisphenol A [PMID 22576693, 25181051, 31601247, 32156529]; butanal [PMID 26079696]; dorsomorphin [PMID 27188386]; entinostat [PMID 26272509, 27188386]; formaldehyde [PMID 20655997, 27664576]; fulvestrant [PMID 31601247]; geraniol [PMID 27683099].
BCL11A is affected by hydroquinone [PMID 31256213]; lipopolysaccharide [PMID 35811015]; mercury dibromide [PMID 26272509, 27188386]; methylmercury chloride [PMID 28001369]; nickel atom [PMID 24768652]; nickel sulfate [PMID 18651567]; panobinostat [PMID 26272509, 27188386]; paracetamol [PMID 26690555]; pentanal [PMID 26079696]; phenylmercury acetate [PMID 26272509, 27188386]; pioglitazone [PMID 30031879]; progesterone [PMID 20660070]; propanal [PMID 26079696]; silicon dioxide [PMID 25351596]; sunitinib [PMID 31533062]; tamibarotene [PMID 15498508]; temozolomide [PMID 31758290]; trichostatin A [PMID 24935251, 26272509, 27188386]; valproic acid [PMID 19101580, 23179753, 24383497, 24935251, 26272509, 27188386 and 1 more]; vorinostat [PMID 26272509, 27188386].
BCL11A is in a complex with RORA.